UMP biosynthesis via de novo pathway in Salmonella arizonae (strain ATCC BAA-731 / CDC346-86 / RSK2980)

Class: Pyrimidine metabolism

Sub-pathway: (S)-dihydroorotate from bicarbonate
Step 2 of 3: Aspartate carbamoyltransferase catalytic subunit, gene pyrB (SARI_03191), UniProt A9MEW2, EC 2.1.3.2
  carbamoyl phosphate + L-aspartate = N-carbamoyl-L-aspartate + phosphate + H(+) [RHEA:20013]
  Evidence for the pathway: by sequence model
Step 3 of 3: Dihydroorotase, gene pyrC (SARI_01834), UniProt A9MH00, EC 3.5.2.3
  (S)-dihydroorotate + H2O = N-carbamoyl-L-aspartate + H(+) [RHEA:24296]
  Cofactors: Zn(2+)
  Function: Catalyzes the reversible cyclization of carbamoyl aspartate to dihydroorotate.
  Evidence for the pathway: by sequence model

Sub-pathway: orotate from (S)-dihydroorotate (quinone route)
Step 1 of 1: Dihydroorotate dehydrogenase (quinone), gene pyrD (SARI_01951), UniProt A9MHU3, EC 1.3.5.2
  (S)-dihydroorotate + a quinone = orotate + a quinol [RHEA:30187]
  Cofactors: FMN
  Location: Cell membrane; Peripheral membrane protein
  Evidence for the pathway: by sequence model

Sub-pathway: UMP from orotate
Step 1 of 2: Orotate phosphoribosyltransferase, gene pyrE (SARI_03908), UniProt A9MKN3, EC 2.4.2.10
  orotidine 5'-phosphate + diphosphate = orotate + 5-phospho-alpha-D-ribose 1-diphosphate [RHEA:10380]
  Cofactors: Mg(2+)
  Evidence for the pathway: by sequence model
